Curated chemical-gene interactions, Comparative Toxicogenomics Database
Organism: organism not stated

The compound results in decreased activity of protein:
- MAPKAPK2 (PMID 20864298)

Compound: MK2i peptide (MeSH C540575)
